ciglitazone (part 1 of 2)
Homo sapiens, Comparative Toxicogenomics Database, MeSH C039671

Ciglitazone results in decreased expression of protein:
- CCNA2, CDK1, CDK4, EGFR, MAPK3, MYC (PMID 21080969)
- BCL2 (PMID 15492468)
- CCND1 (PMID 18162602)
- ICAM1 (PMID 17425601)
- NFKBIA (PMID 12517972)

Ciglitazone results in increased expression of mRNA:
- PPARA, PPARG, PTGS2 (PMID 11840453)
- CASP3 (PMID 15387324)
- FADS1 (PMID 17655842)
- PRODH (PMID 17535976)
- VEGFA (PMID 18599600)

Ciglitazone results in increased expression of protein:
- DDIT3, PPARG (PMID 21067863)
- BAX (PMID 15492468)
- CDKN1A (PMID 19140230)
- PTGS2 (PMID 11840453)

Ciglitazone results in decreased activity of protein:
- NFKB1, RELA (PMID 17425601)
- ABCB11 (PMID 20829430)

Ciglitazone results in increased activity of protein:
- CASP8 (PMID 21067863)
- DIO2 (PMID 19036883)
- PPARG (PMID 12517972)

Ciglitazone results in decreased expression of:
- BIRC5, XIAP (PMID 17940898)

Ciglitazone results in decreased expression of mRNA:
- CES1 (PMID 11409902)
- ICAM1 (PMID 17425601)

Ciglitazone results in increased phosphorylation of protein:
- EIF2A, EIF2AK3 (PMID 21067863)

Ciglitazone results in decreased phosphorylation of protein:
- MAPK1, MAPK3 (PMID 19140230)

Ciglitazone results in increased cleavage of protein:
- PARP1 (PMID 21067863)

Ciglitazone binds to protein:
- PPARG (PMID 12839938)

Ciglitazone results in increased localization of protein:
- PPARG (PMID 12517972)

Ciglitazone affects the expression of protein:
- PTGS2 (PMID 21067863)

Interactions in context:
- [ciglitazone binds to PPARG protein alternative form] which results in increased expression of ABHD3 mRNA (PMID 16197558)
- [ciglitazone binds to PPARG protein] which results in increased expression of ABHD3 mRNA (PMID 16197558)
- [ciglitazone binds to PPARG protein] which results in increased expression of ACAA1 mRNA (PMID 16197558)
- [ciglitazone binds to PPARG protein alternative form] which results in increased expression of ACAA2 mRNA (PMID 16197558)
- [ciglitazone binds to PPARG protein alternative form] which results in increased expression of ACADM mRNA (PMID 16197558)
- [ciglitazone binds to PPARG protein] which results in increased expression of ACADM mRNA (PMID 16197558)
- [ciglitazone binds to PPARG protein alternative form] which results in increased expression of ACADVL mRNA (PMID 16197558)
- [ciglitazone binds to PPARG protein] which results in increased expression of ACSL1 mRNA (PMID 16197558)
- [ciglitazone binds to PPARG protein alternative form] which results in increased expression of ACSM3 mRNA (PMID 16197558)
- ciglitazone inhibits the reaction [TGFB1 protein results in increased expression of ACTA2 mRNA] (PMID 18162602)
- [ciglitazone binds to PPARG protein alternative form] which results in increased expression of AKR1C1 mRNA (PMID 16197558)
- [ciglitazone binds to PPARG protein] which results in increased expression of AKR1C1 mRNA (PMID 16197558)
- [ciglitazone binds to PPARG protein alternative form] which results in increased expression of AKR1C2 mRNA (PMID 16197558)
- [ciglitazone binds to PPARG protein] which results in increased expression of AKR1C2 mRNA (PMID 16197558)
- [ciglitazone binds to PPARG protein alternative form] which results in increased expression of ANG mRNA (PMID 16197558)
- [ciglitazone binds to PPARG protein alternative form] which results in increased expression of ANGPTL4 mRNA (PMID 16197558)
- [ciglitazone binds to PPARG protein] which results in increased expression of ANGPTL4 mRNA (PMID 16197558)
- [ciglitazone binds to PPARG protein alternative form] which results in increased expression of APOL1 mRNA (PMID 16197558)
- [ciglitazone binds to PPARG protein alternative form] which results in increased expression of APOM mRNA (PMID 16197558)
- [ciglitazone binds to PPARG protein alternative form] which results in increased expression of AQP3 mRNA (PMID 16197558)
- [ciglitazone binds to PPARG protein] which results in increased expression of AQP3 mRNA (PMID 16197558)
- [ciglitazone binds to PPARG protein alternative form] which results in increased expression of ARHGEF2 mRNA (PMID 16197558)
- [ciglitazone binds to PPARG protein alternative form] which results in increased expression of ATF7IP2 mRNA (PMID 16197558)
- DDIT3 mutant form inhibits the reaction [[Niflumic Acid co-treated with ciglitazone] results in increased activity of BAX protein] (PMID 21067863)
- [Niflumic Acid co-treated with ciglitazone] results in increased activity of BAX protein (PMID 21067863)
- [ciglitazone binds to PPARG protein alternative form] which results in increased expression of BCL6 mRNA (PMID 16197558)
- [ciglitazone binds to PPARG protein alternative form] which results in increased expression of BDH1 mRNA (PMID 16197558)
- [ciglitazone binds to PPARG protein alternative form] which results in increased expression of BHMT mRNA (PMID 16197558)
- DDIT3 mutant form inhibits the reaction [[Niflumic Acid co-treated with ciglitazone] results in increased cleavage of BID protein] (PMID 21067863)
- [Niflumic Acid co-treated with ciglitazone] results in increased cleavage of BID protein (PMID 21067863)
- [ciglitazone binds to PPARG protein alternative form] which results in increased expression of BLVRB mRNA (PMID 16197558)
- benzyloxycarbonyl-isoleucyl-glutamyl-threonyl-aspartic acid fluoromethyl ketone inhibits the reaction [[Niflumic Acid co-treated with ciglitazone] results in increased cleavage of CASP3 protein] (PMID 21067863)
- DDIT3 mutant form inhibits the reaction [[Niflumic Acid co-treated with ciglitazone] results in increased cleavage of CASP3 protein] (PMID 21067863)
- GAST protein inhibits the reaction [ciglitazone results in increased expression of CASP3 mRNA] (PMID 15387324)
- [Niflumic Acid co-treated with ciglitazone] results in increased cleavage of CASP3 protein (PMID 21067863)
- benzyloxycarbonyl-isoleucyl-glutamyl-threonyl-aspartic acid fluoromethyl ketone inhibits the reaction [ciglitazone promotes the reaction [Niflumic Acid results in increased activity of CASP8 protein]] (PMID 21067863)
- benzyloxycarbonyl-isoleucyl-glutamyl-threonyl-aspartic acid fluoromethyl ketone inhibits the reaction [Niflumic Acid promotes the reaction [ciglitazone results in increased activity of CASP8 protein]] (PMID 21067863)
- ciglitazone promotes the reaction [Niflumic Acid results in increased activity of CASP8 protein] (PMID 21067863)
- DDIT3 mutant form inhibits the reaction [ciglitazone promotes the reaction [Niflumic Acid results in increased activity of CASP8 protein]] (PMID 21067863)
- DDIT3 mutant form inhibits the reaction [Niflumic Acid promotes the reaction [ciglitazone results in increased activity of CASP8 protein]] (PMID 21067863)
- Niflumic Acid promotes the reaction [ciglitazone results in increased activity of CASP8 protein] (PMID 21067863)
- benzyloxycarbonyl-isoleucyl-glutamyl-threonyl-aspartic acid fluoromethyl ketone inhibits the reaction [[Niflumic Acid co-treated with ciglitazone] results in increased cleavage of CASP9 protein] (PMID 21067863)
- DDIT3 mutant form inhibits the reaction [[Niflumic Acid co-treated with ciglitazone] results in increased cleavage of CASP9 protein] (PMID 21067863)
- [Niflumic Acid co-treated with ciglitazone] results in increased cleavage of CASP9 protein (PMID 21067863)
- [ciglitazone binds to PPARG protein alternative form] which results in increased expression of CAT mRNA (PMID 16197558)
- [ciglitazone binds to PPARG protein alternative form] which results in increased expression of CCL14 mRNA (PMID 16197558)
- [ciglitazone binds to PPARG protein] which results in increased expression of CCL14 mRNA (PMID 16197558)
- [ciglitazone binds to PPARG protein alternative form] which results in increased expression of CCL15 mRNA (PMID 16197558)
- [ciglitazone binds to PPARG protein] which results in increased expression of CCL15 mRNA (PMID 16197558)
- [ciglitazone binds to PPARG protein alternative form] which results in increased expression of CCL20 mRNA (PMID 16197558)
- [ciglitazone binds to PPARG protein] which results in increased expression of CCL20 mRNA (PMID 16197558)
- [ciglitazone binds to PPARG protein alternative form] which results in increased expression of CDH1 mRNA (PMID 16197558)
- [ciglitazone binds to PPARG protein] which results in increased expression of CDH1 mRNA (PMID 16197558)
- ciglitazone results in increased expression of and results in increased activity of CDH1 protein (PMID 12391285)
- CREBBP protein inhibits the reaction [ciglitazone results in decreased expression of CDK1 protein] (PMID 21080969)
- NCOA1 protein inhibits the reaction [ciglitazone results in decreased expression of CDK1 protein] (PMID 21080969)
- CREBBP protein inhibits the reaction [ciglitazone results in decreased expression of CDK4 protein] (PMID 21080969)
- NCOA1 protein inhibits the reaction [ciglitazone results in decreased expression of CDK4 protein] (PMID 21080969)
- [ciglitazone binds to PPARG protein] which results in increased expression of CEBPD mRNA (PMID 16197558)
- [ciglitazone binds to PPARG protein] which results in increased expression of CHMP5 mRNA (PMID 16197558)
- [ciglitazone binds to PPARG protein alternative form] which results in increased expression of CIDEC mRNA (PMID 16197558)
- [ciglitazone binds to PPARG protein] which results in increased expression of CITED2 mRNA (PMID 16197558)
- [ciglitazone binds to PPARG protein alternative form] which results in increased expression of COBLL1 mRNA (PMID 16197558)
- ciglitazone inhibits the reaction [TGFB1 protein results in increased expression of COL1A1 mRNA] (PMID 27936102)
- [ciglitazone binds to PPARG protein alternative form] which results in increased expression of COPA mRNA (PMID 16197558)
- ciglitazone inhibits the reaction [CREBBP protein binds to EGFR promoter] (PMID 21080969)
- CREBBP affects the susceptibility to ciglitazone (PMID 21080969)
- CREBBP protein inhibits the reaction [ciglitazone results in decreased expression of EGFR protein] (PMID 21080969)
- CREBBP protein inhibits the reaction [ciglitazone results in decreased expression of MAPK3 protein] (PMID 21080969)
- CREBBP protein inhibits the reaction [ciglitazone results in decreased expression of MYC protein] (PMID 21080969)
- [ciglitazone binds to PPARG protein alternative form] which results in increased expression of CSTB mRNA (PMID 16197558)
- [ciglitazone binds to PPARG protein alternative form] which results in increased expression of CTSC mRNA (PMID 16197558)
- [ciglitazone binds to PPARG protein alternative form] which results in increased expression of CYB5R3 mRNA (PMID 16197558)
- [ciglitazone binds to PPARG protein alternative form] which results in increased expression of CYP1A2 mRNA (PMID 16197558)
- [ciglitazone binds to PPARG protein] which results in increased expression of CYP1A2 mRNA (PMID 16197558)
- ciglitazone promotes the reaction [Niflumic Acid results in increased expression of DDIT3 protein] (PMID 21067863)
- DDIT3 mutant form inhibits the reaction [ciglitazone promotes the reaction [Niflumic Acid results in increased cleavage of PARP1 protein]] (PMID 21067863)
- DDIT3 mutant form inhibits the reaction [Niflumic Acid promotes the reaction [ciglitazone results in increased cleavage of PARP1 protein]] (PMID 21067863)
- DDIT3 results in increased susceptibility to [Niflumic Acid co-treated with ciglitazone] (PMID 21067863)
- Niflumic Acid promotes the reaction [ciglitazone results in increased expression of DDIT3 protein] (PMID 21067863)
- PPARG protein promotes the reaction [ciglitazone results in increased activity of DIO2 protein] (PMID 19036883)
- [ciglitazone binds to PPARG protein alternative form] which results in increased expression of DKK1 mRNA (PMID 16197558)
- [ciglitazone binds to PPARG protein alternative form] which results in increased expression of DLC1 mRNA (PMID 16197558)
- [ciglitazone binds to PPARG protein alternative form] which results in increased expression of DOK4 mRNA (PMID 16197558)
- [ciglitazone binds to PPARG protein] which results in increased expression of DOK4 mRNA (PMID 16197558)
- [ciglitazone binds to PPARG protein alternative form] which results in increased expression of EEIG1 mRNA (PMID 16197558)
- [ciglitazone binds to PPARG protein alternative form] which results in increased expression of EFNA1 mRNA (PMID 16197558)
- ciglitazone inhibits the reaction [NCOA1 protein binds to EGFR promoter] (PMID 21080969)
- NCOA1 protein inhibits the reaction [ciglitazone results in decreased expression of EGFR protein] (PMID 21080969)
- ciglitazone promotes the reaction [Niflumic Acid results in increased phosphorylation of EIF2A protein] (PMID 21067863)
- Niflumic Acid promotes the reaction [ciglitazone results in increased phosphorylation of EIF2A protein] (PMID 21067863)
- ciglitazone promotes the reaction [Niflumic Acid results in increased phosphorylation of EIF2AK3 protein] (PMID 21067863)
- Niflumic Acid promotes the reaction [ciglitazone results in increased phosphorylation of EIF2AK3 protein] (PMID 21067863)
- [ciglitazone binds to PPARG protein alternative form] which results in increased expression of ELF5 mRNA (PMID 16197558)
- [ciglitazone binds to PPARG protein] which results in increased expression of ELF5 mRNA (PMID 16197558)
- [ciglitazone binds to PPARG protein] which results in increased expression of EPAS1 mRNA (PMID 16197558)
- [ciglitazone binds to PPARG protein alternative form] which results in increased expression of FABP1 mRNA (PMID 16197558)
- [ciglitazone binds to PPARG protein] which results in increased expression of FABP1 mRNA (PMID 16197558)
- [beta-hydroxy simvastatin acid co-treated with ciglitazone] results in increased expression of FADS1 mRNA (PMID 17655842)
- [ciglitazone binds to PPARG protein alternative form] which results in increased expression of FAM13A mRNA (PMID 16197558)
- [ciglitazone binds to PPARG protein] which results in increased expression of FAM13A mRNA (PMID 16197558)
- [ciglitazone binds to PPARG protein alternative form] which results in increased expression of FLNB mRNA (PMID 16197558)
- [ciglitazone binds to PPARG protein] which results in increased expression of FOXO1 mRNA (PMID 16197558)
- [ciglitazone binds to PPARG protein alternative form] which results in increased expression of GALNT2 mRNA (PMID 16197558)
- [ciglitazone binds to PPARG protein] which results in increased expression of GALNT2 mRNA (PMID 16197558)
- [ciglitazone binds to PPARG protein alternative form] which results in increased expression of GCN1 mRNA (PMID 16197558)
- [ciglitazone binds to PPARG protein alternative form] which results in increased expression of GK mRNA (PMID 16197558)
- [ciglitazone binds to PPARG protein alternative form] which results in increased expression of GK3 mRNA (PMID 16197558)
- [ciglitazone binds to PPARG protein alternative form] which results in increased expression of GPX3 mRNA (PMID 16197558)
- [ciglitazone binds to PPARG protein] which results in increased expression of GPX3 mRNA (PMID 16197558)
- [ciglitazone binds to PPARG protein alternative form] which results in increased expression of GRAMD2B mRNA (PMID 16197558)
- [ciglitazone binds to PPARG protein alternative form] which results in increased expression of HADHA mRNA (PMID 16197558)
- [ciglitazone binds to PPARG protein] which results in increased expression of HADHA mRNA (PMID 16197558)
- [ciglitazone binds to PPARG protein alternative form] which results in increased expression of HAMP mRNA (PMID 16197558)
- [ciglitazone binds to PPARG protein] which results in increased expression of HCAR3 mRNA (PMID 16197558)
- [ciglitazone binds to PPARG protein alternative form] which results in increased expression of HMGCS2 mRNA (PMID 16197558)
- [ciglitazone binds to PPARG protein] which results in increased expression of HMGCS2 mRNA (PMID 16197558)
- [ciglitazone binds to PPARG protein alternative form] which results in increased expression of HMOX1 mRNA (PMID 16197558)
- [ciglitazone binds to PPARG protein] which results in increased expression of HMOX1 mRNA (PMID 16197558)
- [ciglitazone binds to PPARG protein alternative form] which results in increased expression of HPN mRNA (PMID 16197558)
- ciglitazone promotes the reaction [IL1B protein results in increased abundance of Dinoprostone] (PMID 12517972)
- ciglitazone results in increased expression of [IL1B protein results in increased expression of PTGS2 protein] (PMID 12517972)
- Dexamethasone inhibits the reaction [ciglitazone results in increased expression of [IL1B protein results in increased expression of PTGS2 protein]] (PMID 12517972)
- [ciglitazone binds to PPARG protein] which results in increased expression of IL1R1 mRNA (PMID 16197558)
- ciglitazone inhibits the reaction [[Tetradecanoylphorbol Acetate co-treated with Calcium Ionophores] results in increased secretion of IL2 protein] (PMID 21511917)
- T 0070907 inhibits the reaction [ciglitazone inhibits the reaction [[Tetradecanoylphorbol Acetate co-treated with Calcium Ionophores] results in increased secretion of IL2 protein]] (PMID 21511917)
- [ciglitazone binds to PPARG protein] which results in increased expression of IL6ST mRNA (PMID 16197558)
- [ciglitazone binds to PPARG protein] which results in increased expression of ITGB5 mRNA (PMID 16197558)
- [ciglitazone binds to PPARG protein alternative form] which results in increased expression of ITIH3 mRNA (PMID 16197558)
- [ciglitazone binds to PPARG protein] which results in increased expression of JAG1 mRNA (PMID 16197558)
- [ciglitazone binds to PPARG protein] which results in increased expression of LGALS3 mRNA (PMID 16197558)
- [ciglitazone binds to PPARG protein alternative form] which results in increased expression of LIPC mRNA (PMID 16197558)
- [ciglitazone binds to PPARG protein] which results in increased expression of LIPC mRNA (PMID 16197558)
- [ciglitazone binds to PPARG protein alternative form] which results in increased expression of LMCD1 mRNA (PMID 16197558)
- [ciglitazone binds to PPARG protein alternative form] which results in increased expression of LOX mRNA (PMID 16197558)
- [ciglitazone binds to PPARG protein alternative form] which results in increased expression of LPCAT1 mRNA (PMID 16197558)
- [ciglitazone binds to PPARG protein] which results in increased expression of LPCAT3 mRNA (PMID 16197558)
- [ciglitazone binds to PPARG protein alternative form] which results in increased expression of MAGED4 mRNA (PMID 16197558)
- [ciglitazone binds to PPARG protein alternative form] which results in increased expression of MAGED4B mRNA (PMID 16197558)
- [ciglitazone binds to PPARG protein alternative form] which results in increased expression of MAP4K3 mRNA (PMID 16197558)
- [ciglitazone binds to PPARG protein alternative form] which results in increased expression of MAPK14 mRNA (PMID 16197558)
- NCOA1 protein inhibits the reaction [ciglitazone results in decreased expression of MAPK3 protein] (PMID 21080969)
- [ciglitazone binds to PPARG protein alternative form] which results in increased expression of MKI67 mRNA (PMID 16197558)
- [ciglitazone binds to PPARG protein] which results in increased expression of MPC1 mRNA (PMID 16197558)
- [ciglitazone binds to PPARG protein] which results in increased expression of MPZL2 mRNA (PMID 16197558)
